Pathway figure: Reconstitution of the Arabidopsis Indole Glucosinolate Core Pathway in Nicotiana.Shown are intermediates starting from Trp along with the gene products used for transient reconstitution of the indole glucosinolate core pathway in N
Paper: Metabolic Engineering in Nicotiana benthamiana Reveals Key Enzyme Functions in Arabidopsis Indole Glucosinolate Modification. Marina Pfalz, et al. Plant Cell. 2011 Feb;23(2):716-729. PMC3077789, F6

Caption: Reconstitution of the Arabidopsis Indole Glucosinolate Core Pathway in Nicotiana.Shown are intermediates starting from Trp along with the gene products used for transient reconstitution of the indole glucosinolate core pathway in N. benthamiana. I3M, the product of the indole glucosinolate core pathway, is the substrate in subsequent modification reactions, shown in .
